Mechanism of ADE mediated by FcGR
Antibody-dependent enhancement of coronaviruses. Tao Tao, et al. Int J Biol Sci. 2025;21(4). PMC11844293, F1

The mechanism of ADE mediated by FcγR. The antibody-virus complex binds to FcγR on the cell surface, initiating a cascade of events characterized by the phosphorylation of immunoreceptor tyrosine-based activation motifs (ITAMs) by Syk and PI3K. This activation triggers the FcγR-mediated phagocytosis signaling pathway, which subsequently facilitates viral infections and the release of cytokines and chemokines

Candidate Homo sapiens genes, from OCR of the figure and alias matching: CXCL10, CXCL11, CXCL12, CXCL13, CXCL14, CXCL9, PF4, CXCL1, CXCL2, CXCL3, CXCL5, CXCL6, CXCL8, PPBP, SYK, PRRT2, PRKCA, PRKCB, PRKCD, PRKCE, PRKCG, PRKCH, PRKCI, PRKCQ, PRKCZ, PRKD3, SRC, FGR, FYN, YES1, MAPK8, MAPK9, MAPK10, CRK, MAPK14, MAPK1, AIMP2, GRAP2, AHSA1, POLDIP2, MAPK11, MAPK12, MAPK13
